Pathway figure: Schema model of SOS pathway regulated by Ca2+ under saline shock
Paper: Calcium signaling and salt tolerance are diversely entwined in plants. Maryam Seifikalhor, et al. Plant Signal Behav. 2019;14(11):1665455. PMC6804723, F2
Automatic matches of the figure's words to Homo sapiens gene names (unchecked): SOS2, SOS1, BRD2, SRR

Caption: Schema model of SOS pathway regulated by Ca2+ under saline shock. Ca2+signaling triggered by salt stress activate SOS3 causes interaction with SOS2. SOS3/SOS2 complex activates SOS1 by direct phosphorylation driven by SOS2 and result in Na+ efflux. Alternatively, SOS2 regulates vacuolar channels (CAX and NHX) and balance Na+ vacuolar sequestration. CAX: Vacuolar H+/Ca2+ antiporter, CBL: Calcineurin B-like protein, CIPK: CBL-interacting protein kinase, NHX: Vacuolar located Na+/H+ antiporters, SOS: Salt overly sensitive, SS: Salt stress. SRR: Sal responsive receptors.
